Organism: Bos taurus
Type: enzyme
EC: 3.1.3.16, 3.1.3.48
General function: Signal transduction mechanisms
Specific function: Involved in the inactivation of MAP kinases. Dephosphorylates ERK, JNK and p38 MAP-kinases (By similarity).

Associated metabolites
L-Tyrosine; Phosphate

Protein: Dual specificity protein phosphatase 14 (gene DUSP14, UniProt Q17QM8, BMDBP00144)